MNXR146314: Ribonucleoside-diphosphate reductase (ADP)

Reaction: ADP (MNXM40333) + Thioredoxin (MNXM741334) = thioredoxin disulfide (MNXM729076) + dADP (MNXM735047) + H2O (WATER)
Not balanced or not checked.
Compounds:
- ADP (MNXM40333; chebi:456216), C10H12N5O10P2, charge -3, SMILES NC1=NC=NC2=C1N=CN2[C@@H]1O[C@H](COP(=O)([O-])OP(=O)([O-])[O-])[C@@H](O)[C@H]1O
- Thioredoxin (MNXM741334; keggC:C00342), C10H14N4O4S2*4, charge 0, SMILES [*]N[C@@H](CS)C(=O)N[C@@H]([*])C(=O)N[C@@H]([*])C(=O)N[C@@H](CS)C([*])=O
- thioredoxin disulfide (MNXM729076; chebi:18191), C6H8N2O2S2*4, charge 0, SMILES [*]N[C@@H](CSSC[C@H](N[*])C([*])=O)C([*])=O
- dADP (MNXM735047; chebi:57667), C10H12N5O9P2, charge -3, SMILES NC1=NC=NC2=C1N=CN2[C@H]1C[C@H](O)[C@@H](COP(=O)([O-])OP(=O)([O-])[O-])O1
- H2O (WATER; mnx:WATER), H2O, charge 0, SMILES [H]O[H]
EC numbers: 1.17.4.1 (ribonucleoside-diphosphate reductase)

The same reaction in each source database:
- BiGG RNDR1 (Ribonucleoside-diphosphate reductase (ADP)): DADP C10H12N5O9P2 + H2O H2O + Oxidized thioredoxin = ADP C10H12N5O10P2 + Reduced thioredoxin
- BiGG RNDR1n (Ribonucleoside diphosphate reductase nuclear): DADP C10H12N5O9P2 + H2O H2O + Oxidized thioredoxin = ADP C10H12N5O10P2 + Reduced thioredoxin
